anthranilate synthase
KEGG ortholog K13503
Symbol: trpEG
EC: 4.1.3.27

Reactions catalysed:
  Chorismate + Ammonia <=> Anthranilate + Pyruvate + H2O (R00985)
  Chorismate + L-Glutamine <=> Anthranilate + Pyruvate + L-Glutamate (R00986)

Pathways:
  Phenylalanine, tyrosine and tryptophan biosynthesis (map00400)
  Metabolic pathways (map01100)
  Biosynthesis of secondary metabolites (map01110)
  Biosynthesis of amino acids (map01230)

Modules:
  Tryptophan biosynthesis, chorismate => tryptophan (M00023)

Functional classification:
  Enzymes > 4. Lyases > 4.1  Carbon-carbon lyases > 4.1.3  Oxo-acid-lyases > 4.1.3.27  anthranilate synthase

Cross-references:
  COG: COG0147 COG0512
  GO: 0004049
